Organism: Mus musculus

Ligands in cell-cell communication lists:
Mmp2 (72 kDa type IV collagenase): listed by CellChatDB v2; MMP signalling; cell-cell contact; PMID 29986882

Receptor: Mmp14+Itgav+Itgb3